Curated chemical-gene interactions, Comparative Toxicogenomics Database
Organism: Mus musculus

The compound results in decreased expression of mRNA:
- Akt1, Fasn, Gls, Hif1a, Hk2, Ldha, Mtor, Myc, Pik3r1, Pkm, Slc16a3, Slc2a1 (PMID 27369806)
- Ctnnb1, Jun, Lyve1, Mmp10, Mmp12, Mmp13, Mmp2, Mmp8, Mmp9, Stat3, Vcam1, Vegfa (PMID 29148169)

The compound results in decreased expression of protein:
- Ager, Cxcl16, Flt4, Il17rb, Il6ra, Rela, Vegfd (PMID 29148169)
- Atf6, Casp3, Casp9, Hspa5, Krt18, Ptgs2, Trp53 (PMID 23994094)

The compound results in increased expression of mRNA:
- Timp1, Timp2 (PMID 29148169)

The compound results in increased expression of protein:
- Cat (PMID 29148169)

Interactions in context:
- the compound inhibits the reaction [Carbon Tetrachloride results in increased expression of BAX mRNA] (PMID 23994094)
- the compound inhibits the reaction [Carbon Tetrachloride results in decreased expression of BCL2 protein] (PMID 23994094)
- the compound inhibits the reaction [Carbon Tetrachloride results in decreased expression of CAT protein] (PMID 23994094)
- the compound inhibits the reaction [Lipopolysaccharides results in decreased activity of CAT protein] (PMID 26363199)
- the compound inhibits the reaction [Carbon Tetrachloride results in increased expression of CYP2E1 protein] (PMID 23994094)
- the compound inhibits the reaction [Carbon Tetrachloride results in increased expression of FAS mRNA] (PMID 23994094)
- the compound inhibits the reaction [Carbon Tetrachloride results in increased expression of FASL mRNA] (PMID 23994094)
- the compound inhibits the reaction [Lipopolysaccharides results in decreased expression of HMOX1 protein] (PMID 26363199)
- the compound inhibits the reaction [Carbon Tetrachloride results in increased expression of IL6 mRNA] (PMID 23994094)
- the compound inhibits the reaction [Lipopolysaccharides results in increased expression of IL6 protein] (PMID 26363199)
- the compound inhibits the reaction [Lipopolysaccharides results in increased activity of MPO protein] (PMID 26363199)
- the compound inhibits the reaction [Lipopolysaccharides results in decreased expression of NFE2L2 protein] (PMID 26363199)
- the compound inhibits the reaction [Carbon Tetrachloride results in increased expression of NOS2 protein] (PMID 23994094)
- the compound inhibits the reaction [Carbon Tetrachloride results in increased expression of TNF mRNA] (PMID 23994094)
- the compound inhibits the reaction [Lipopolysaccharides results in increased expression of TNF protein] (PMID 26363199)

Effects on cell and tissue processes:
- the compound results in decreased activation of protein kinase B activity, in Lung (PMID 29148169)
- the compound results in decreased cell population proliferation, in Liver, Cell Line, Tumor (PMID 27369806)
- the compound inhibits the reaction [Carbon Tetrachloride results in increased DNA catabolic process], in Liver (PMID 23994094)
- the compound results in decreased JNK cascade, in Lung (PMID 29148169)
- the compound inhibits the reaction [Lipopolysaccharides results in increased leukocyte migration involved in inflammatory response], in Lung (PMID 26363199)
- the compound inhibits the reaction [Lipopolysaccharides results in increased lipid catabolic process], in Lung (PMID 26363199)
- the compound affects MAPK cascade, in Liver (PMID 23994094)
- the compound inhibits the reaction [Carbon Tetrachloride results in increased necrotic cell death], in Liver (PMID 23994094)
- the compound results in increased negative regulation of ERK1 and ERK2 cascade, in Lung (PMID 29148169)
- the compound results in increased negative regulation of NF-kappaB transcription factor activity, in Lung (PMID 29148169)
- the compound results in increased negative regulation of p38MAPK cascade, in Lung (PMID 29148169)
- the compound results in increased negative regulation of phosphatidylinositol 3-kinase signaling, in Lung (PMID 29148169)
- the compound inhibits the reaction [Carbon Tetrachloride results in increased nitric-oxide synthase biosynthetic process], in Liver (PMID 23994094)
- the compound inhibits the reaction [Carbon Tetrachloride affects nucleus organization], in Liver (PMID 23994094)
- the compound results in increased positive regulation of superoxide dismutase activity, in Lung (PMID 29148169)
- the compound inhibits the reaction [Carbon Tetrachloride results in increased response to oxidative stress], in Liver (PMID 23994094)
- the compound inhibits the reaction [Carbon Tetrachloride results in increased response to toxic substance], in Serum (PMID 23994094)
- the compound inhibits the reaction [Lipopolysaccharides results in decreased superoxide dismutase activity], in Lung (PMID 26363199)

Compound: Saponins (MeSH D012503)
